MF(ALPHA)2 (SGD:S000003057)
GO-CAM causal activity model. Organism: Saccharomyces cerevisiae S288C.

Annotated activities:
- MF(ALPHA)2 has cupric ion binding [direct assay: PMID 27476515]
- MF(ALPHA)2 has mating pheromone activity [direct assay: PMID 6306574]
- MF(ALPHA)2 acts in pheromone response MAPK cascade [mutant phenotype: PMID 3887136]
Other statements:
- MF(ALPHA)2
- MF(ALPHA)2 (located in extracellular region) [author statement supported by traceable reference: PMID 6339075]
- MF(ALPHA)2 (located in fungal-type vacuole) [high throughput direct assay: PMID 26928762]